MNXR158949: ISC 4Fe 4S Reduction

Reaction: 2 Ferredoxin oxided form 2Fe 2S + IscU with bound [4Fe-4S] cluster = 2 Ferredoxin oxided form 2Fe 2S + IscU with two bound [2Fe-2S] clusters
Not balanced or not checked.
Compounds:
- Ferredoxin oxided form 2Fe 2S (MNXM1092968; biggM:fdxo_22)
- IscU with bound [4Fe-4S] cluster (MNXM148286; biggM:iscu_4fe4s)
- Ferredoxin oxided form 2Fe 2S (MNXM1092969; biggM:fdxr_22)
- IscU with two bound [2Fe-2S] clusters (MNXM148287; biggM:iscu_2fe2s2)

The same reaction in each source database:
- BiGG I4FE4SRfdx (ISC 4Fe 4S Reduction): IscU with bound [4Fe-4S] cluster + 2 Ferredoxin  oxided form 2Fe 2S = 4 H+ + IscU with two bound [2Fe-2S] clusters + 2 Ferredoxin  oxided form 2Fe 2S
